A KEGG ortholog group

## Functional classification
KEGG Orthology (KO) > Brite Hierarchies > Protein families: genetic information processing > Transcription factors
Transcription factors > Prokaryotic type > Helix-turn-helix > Other families

The ortholog described above: XRE family transcriptional regulator, biofilm formation regulator
KEGG ortholog K19417
Symbol: slrR

## Genes in model organisms
Bacillus subtilis subsp. subtilis 168: slrR

## Cross-references
COG: COG1396

## References
Kobayashi K. SlrR/SlrA controls the initiation of biofilm formation in Bacillus subtilis. Mol Microbiol 69:1399-410 (2008) PMID:18647168
